Hexachlorocyclohexane degradation in Sphingobium indicum (strain DSM 16412 / CCM 7286 / MTCC 6364 / B90A)

Class: Xenobiotic degradation

Member: Hexachlorocyclohexane dehydrochlorinase 1, gene linA1, UniProt P59766, EC 4.5.1.-
  gamma-hexachlorocyclohexane = (3R,4S,5S,6R)-pentachlorocyclohexene + chloride + H(+) [RHEA:45480] PMID:12450824
  (3R,4S,5S,6R)-pentachlorocyclohexene = (3R,6R)-1,3,4,6-tetrachlorocyclohexa-1,4-diene + chloride + H(+) [RHEA:12152]
  Location: Periplasm
  Function: Catalyzes the conversion of the important environmental pollutant gamma-hexachlorocyclohexane (gamma-HCH or lindane) to 1,3,4,6-tetrachloro-1,4-cyclohexadiene (1,4-TCDN) via gamma-pentachlorocyclohexene (gamma-PCCH) (PubMed:12450824). Proceeds by two successive 1,2-anti conformationally dependent dehydrochlorinations (By similarity). Also shows activity with alpha- and delta-HCH, giving alpha- and delta-PCCH respectively, but not with the beta isomer (PubMed:12450824).
  Evidence for the pathway: experimental (PMID:12450824)
Member: Hexachlorocyclohexane dehydrochlorinase 2, gene linA2, UniProt P59767, EC 4.5.1.-
  gamma-hexachlorocyclohexane = (3R,4S,5S,6R)-pentachlorocyclohexene + chloride + H(+) [RHEA:45480] PMID:12450824
  (3R,4S,5S,6R)-pentachlorocyclohexene = (3R,6R)-1,3,4,6-tetrachlorocyclohexa-1,4-diene + chloride + H(+) [RHEA:12152]
  Location: Periplasm
  Evidence for the pathway: experimental (PMID:12450824)
